Reaction: 4-chlorobenzoate (MNXM1459) + H2O (WATER) = 4-hydroxybenzoate (MNXM164) + H(+) (MNXM1) + chloride (MNXM735978)
Mass and charge balanced.
Compounds:
- 4-chlorobenzoate (MNXM1459; chebi:17861), C7H4ClO2, charge -1, SMILES O=C([O-])C1=CC=C(Cl)C=C1
- H2O (WATER; mnx:WATER), H2O, charge 0, SMILES [H]O[H]
- 4-hydroxybenzoate (MNXM164; chebi:17879), C7H5O3, charge -1, SMILES O=C([O-])C1=CC=C(O)C=C1
- H(+) (MNXM1; mnx:PROTON), H, charge 1, SMILES [H+]
- chloride (MNXM735978; chebi:17996), Cl, charge -1, SMILES [Cl-]

The same reaction in each source database:
- KEGG: 4-Chlorobenzoate + H2O <=> 4-Hydroxybenzoate + Cl- + H+
- MetaCyc: 4-chlorobenzoate + H2O => chloride + 4-hydroxybenzoate + H+
- Rhea: 4-chlorobenzoate + H2O = 4-hydroxybenzoate + chloride + H(+)
- ModelSEED: H2O + 4-Chlorobenzoate = H+ + Cl- + 4-Hydroxybenzoate

Names: 4-chlorobenzoate chlorohydrolase; 4-Chlorobenzoate chlorohydrolase; 4-chlorobenzoate dehalogenase; R01307; halobenzoate dehalogenase
EC numbers: 3.8.1.6 (4-chlorobenzoate dehalogenase)
Source identifiers: KEGG R01307, MetaCyc 4-CHLOROBENZOATE-DEHALOGENASE-RXN, Rhea 23440, ModelSEED rxn05961
MetaNetX MNXR106913
